Organism: Methylibium petroleiphilum PM1
Source: RegPrecise 3
Regulator type: Transcription factor
Regulation mode: activator (repressor)
Size: 8 genes in 5 operons
Method: comparative genomics reconstruction; positions are relative to the first gene's start codon

Regulated operons:
- copA-cueR2. Site: ACCTTGCCATCGTTAGAACCT at -59 (score 4.8). Genes: copA (Mpe_A1640): Copper-translocating P-type ATPase (EC 3.6.3.4); cueR2 (Mpe_A1639): Copper-responsive transcriptional regulator, MerR family.
- Mpe_A1644-copA3. Site: ACCTTCCCACGTTGTCAAGGT at -81 (score 5.3). Genes: Mpe_A1644: hypothetical protein; copA3 (Mpe_A1645): Copper-translocating P-type ATPase (EC 3.6.3.4).
- copZ2. Site: ACCTTCCCACCGGGGCAACGT at -61 (score 5.5). Genes: copZ2 (Mpe_A3536): Copper chaperone.
- copZ2. Site: ACCTTCCAACAGTAGGAGGGT at -57 (score 5.2). Genes: copZ2 (Mpe_A1641): Copper chaperone.
- copA-cueR2. Site: ACTTTGCCATGATGGGAAGGT at -34 (score 5.7). Genes: copA (Mpe_A3535): Copper-translocating P-type ATPase (EC 3.6.3.4); cueR2 (Mpe_A3534): Copper-responsive transcriptional regulator, MerR family.

Regulon: CueR regulon
Biological process: Copper resistance
Effector: Copper ion, (Cu+)
Regulator family: MerR
Regulator locus tag: Mpe_A3534, Mpe_A1639
Regulog: CueR - Comamonadaceae
